2-oxindole
organism not stated, Comparative Toxicogenomics Database, MeSH C022960

2-oxindole analog results in decreased activity of protein:
- KDR (PMID 15728459)

2-oxindole results in decreased activity of protein:
- KEAP1 (PMID 22245129)

Interactions in context:
- 2-oxindole inhibits the reaction [CUL3 protein binds to KEAP1 protein] (PMID 22245129)
- [2-oxindole results in decreased activity of KEAP1 protein] which results in decreased ubiquitination of NFE2L2 protein (PMID 22245129)
